Relations of Homo sapiens UNC5B in Comparative Toxicogenomics Database, through Pathway Commons
This database curates links between chemicals and genes. Its gene-to-gene pairs are inferred by rule, often only because both genes are linked to the same chemical, so the cited papers may not show a direct effect.

UNC5B has its expression controlled by NOG [PMID 27188386]; TGFB1 [PMID 30165855].
UNC5B is affected by 17beta-estradiol [PMID 30165855, 31614463]; 2,2',4,4',5,5'-hexachlorobiphenyl [PMID 23146750]; 2,2',4,4'-Tetrabromodiphenyl ether [PMID 23146750, 31173147]; 2,2',5,5'-tetrachlorobiphenyl [PMID 36804509]; 5-fluorouracil [PMID 16584549]; 8-Br-cAMP [PMID 22079614]; Aflatoxin B2 alpha [PMID 30157460]; Arsenic [PMID 25304211]; N(alpha)-methyl-L-tryptophan [PMID 31054353]; N-methyl-4-phenylpyridinium [PMID 24810058]; Nicotine [PMID 23825647]; Selenium [PMID 19244175]; acrylamide [PMID 32763439]; aflatoxin B1 [PMID 30157460, 32234424]; aldehyde [PMID 25014914]; all-trans-retinoic acid [PMID 33167477]; aristolochic acid A [PMID 33212167]; atrazine [PMID 22378314]; benzo[a]pyrene [PMID 27901495, 30157460]; benzo[e]pyrene [PMID 30157460]; bisphenol A [PMID 23146750, 29275510, 31601247, 32145629, 32156529]; butanal [PMID 26079696]; carbamazepine [PMID 25979313]; copper(II) sulfate [PMID 19549813]; cyclosporin A [PMID 20106945, 25562108, 27989131].
UNC5B is affected by dexamethasone [PMID 25047013]; disodium selenite [PMID 24383545]; dorsomorphin [PMID 27188386]; entinostat [PMID 26272509, 27188386]; ethanol [PMID 28986285]; formaldehyde [PMID 27664576]; hydrogen peroxide [PMID 20044591]; hydroquinone [PMID 31256213]; iron dichloride [PMID 35984750]; isotretinoin [PMID 20436886]; methapyrilene [PMID 30157460]; methylmercury chloride [PMID 26272509, 27188386]; paracetamol [PMID 26690555, 29067470, 33387578]; pentanal [PMID 26079696]; perfluorononanoic acid [PMID 32588087]; phenethyl isothiocyanate [PMID 26678675]; phenobarbital [PMID 19084549, 19159669]; propanal [PMID 26079696]; rotenone [PMID 29955902]; silicon dioxide [PMID 25351596]; silver molecular entity [PMID 29703973]; sodium arsenite [PMID 34032870]; sunitinib [PMID 31533062]; triclosan [PMID 30510588]; urethane [PMID 28818685].
UNC5B is affected by valproic acid [PMID 23179753, 25979313, 27188386, 28001369, 29154799]; zinc dichloride [PMID 18947441].